A biochemical reaction

Equation:
(3S,4R)-3,4-Dihydroxycyclohexa-1,5-diene-1,4-dicarboxylate + NAD+ <=> 3,4-Dihydroxybenzoate + CO2 + NADH + H+

Compounds:
  NAD+ (C00003, C21H28N7O14P2)
  NADH (C00004, C21H29N7O14P2)
  CO2 (C00011, CO2)
  H+ (C00080, H)
  3,4-Dihydroxybenzoate (C00230, C7H6O4)
  (3S,4R)-3,4-Dihydroxycyclohexa-1,5-diene-1,4-dicarboxylate (C06318, C8H8O6)

Substrate-product pairs:
  NAD+ / NADH (RC00001)
  3,4-Dihydroxybenzoate / (3S,4R)-3,4-Dihydroxycyclohexa-1,5-diene-1,4-dicarboxylate (RC00271)

Pathways:
  Polycyclic aromatic hydrocarbon degradation (map00624)
  Metabolic pathways (map01100)
  Microbial metabolism in diverse environments (map01120)
  Degradation of aromatic compounds (map01220)

Modules:
  Terephthalate degradation, terephthalate => 3,4-dihydroxybenzoate (M00624)

The reaction described above: (3S,4R)-3,4-dihydroxycyclohexa-1,5-diene-1,4-dicarboxylate:NAD+ oxidoreductase
KEGG reaction R01633

Enzymes:
  (3S,4R)-3,4-dihydroxycyclohexa-1,5-diene-1,4-dicarboxylate dehydrogenase (EC 1.3.1.53)

Orthologs:
  1,2-dihydroxy-3,5-cyclohexadiene-1,4-dicarboxylate dehydrogenase (tphB, K18076)

Cross-references:
  RHEA: 10747
